CAPN6 (calpain 6)
Signalling relations curated in SPIKE. Organism: Homo sapiens.

Member of: Calpains (family)
Interacts with: EZR [PMID 11285285]; NHERF1 [PMID 11285285]